PPARG-RXRA (peroxisome proliferator-activated receptor gamma - retinoid X receptor, alpha)
Signalling relations curated in SPIKE. Organism: Homo sapiens.
TF

- Complex with members: PPARG, RXRA